Pathway figure: Metabolic network for flux analysis
Paper: Effect of plasmid replication deregulation via inc mutations on E. coli proteome & simple flux model analysis. Jonathan Meade, et al. Microb Cell Fact. 2015;14:31. PMC4357208, Figure 1
Possible Homo sapiens genes, matched automatically to the figure's text: TK1, CIT, MAL

Caption: Metabolic network for flux analysis. Network used to model the central metabolism of E. coli. Metabolite abbreviations are αKG: α-ketoglutarate; 2PG: 2-phosphoglycerate; 3PG: 3-phosphoglycerate; 6PG: 6-phosphogluconate; 6PGL: 6-phosphogluconolactone; AcCoA: acetyl-coenzyme A; BPG: 1,3-bisphosphoglycerate; CIT: citrate; DHAP: dihydroxyacetone phosphate; E4P: erythrose 4-phosphate; F6P: fructose-6-phosphate; FBP: fructose-1,6-bisphosphate; FUM: fumarate; G6P: glucose-6-phosphate; GAP: glyceraldehyde phosphate; ICIT: isocitrate; MAL: malate; OAA: oxaloacetate; PEP: phosphoenolpyruvate; PYR: pyruvate; R5P: ribose-5-phosphate; Ru5P: ribulose-5-phosphate; S7P: sedoheptulose-7-phosphate; SUC: succinate; S-CoA: succinyl-coenzyme A; and X5P: xylulose-5-phosphate. Specific fluxes shown are those associated with glucose uptake (r GLU), hexose monophosphate pathway (rHMP), transaldolase (r TA), transketolase (r TK1, r TK2), tricarboxylic acid cycle (r TCA), pyruvate kinase (r PYK), malic enzyme (r ME), anaplerotic replenishment of OAA (r ANA), and formation of lactate and acetate (r LAC, r ACE).
